Possible Homo sapiens genes, matched automatically to the figure's text: CXCR1, SYK, TREM2, NAMPT, SIRT1

Caption: The mechanism of immunosenescence promoting tumor occurrence and development. (A) Senescent alveolar macrophages inhibit CTLs, promote the release of SASP factors, and induce angiogenesis, thereby promoting the development of early-stage lung cancer; (B) Senescent neutrophils release NETs to capture tumor cells and promote breast cancer lung metastasis; (C) Senescent TREM2 + neutrophils exacerbate the progression of prostate cancer through the IL-6/JAK/STAT3 signaling pathway
Paper: Immunosenescence promotes cancer development: from mechanisms to treatment strategies. Leihan Wang, et al. Cell Commun Signal. 2025;23(NA). PMC11892258, F3
Pathway figure: Mechanism of immunosenescence promoting tumor occurrence and development
